UMP biosynthesis via de novo pathway in Synechococcus elongatus (strain ATCC 33912 / PCC 7942 / FACHB-805) (Anacystis nidulans R2)

Class: Pyrimidine metabolism

Sub-pathway: (S)-dihydroorotate from bicarbonate
Step 1 of 3: Carbamoyl phosphate synthase small chain, gene carA (Synpcc7942_2122), UniProt Q31LB7, EC 6.3.5.5
  hydrogencarbonate + L-glutamine + 2 ATP + H2O = carbamoyl phosphate + L-glutamate + 2 ADP + phosphate + 2 H(+) [RHEA:18633]
  L-glutamine + H2O = L-glutamate + NH4(+) [RHEA:15889]
  Evidence for the pathway: by sequence model
Step 2 of 3: Aspartate carbamoyltransferase catalytic subunit, gene pyrB (Synpcc7942_0670), UniProt Q31QG7, EC 2.1.3.2
  carbamoyl phosphate + L-aspartate = N-carbamoyl-L-aspartate + phosphate + H(+) [RHEA:20013]
  Evidence for the pathway: by sequence model

Sub-pathway: orotate from (S)-dihydroorotate (quinone route)
Step 1 of 1: Dihydroorotate dehydrogenase (quinone), gene pyrD (Synpcc7942_0290), UniProt Q31RJ7, EC 1.3.5.2
  (S)-dihydroorotate + a quinone = orotate + a quinol [RHEA:30187]
  Cofactors: FMN
  Location: Cell membrane; Peripheral membrane protein
  Function: Catalyzes the conversion of dihydroorotate to orotate with quinone as electron acceptor.
  Evidence for the pathway: by sequence model

Sub-pathway: UMP from orotate
Step 2 of 2: Orotidine 5'-phosphate decarboxylase, gene pyrF (Synpcc7942_2569), UniProt Q31K20, EC 4.1.1.23
  orotidine 5'-phosphate + H(+) = UMP + CO2 [RHEA:11596]
  Evidence for the pathway: by sequence model
